Relations of Homo sapiens SREBF1 in Comparative Toxicogenomics Database, through Pathway Commons
Gene-to-gene relations here were derived automatically, often by joining two papers through a shared chemical. They need not mean that one gene acts on the other.

SREBF1 changes the state of ATF6 [PMID 21355074]; PPARA [PMID 11779144]; RXRA [PMID 11779144].
SREBF1 controls expression of FASN [PMID 7567999, 9630215, 11790787, 12923232, 17522048, 17684114 and 2 more]; LDLR; PPARG [PMID 9065481, 11872672, 17011499, 19843474, 21425435, 23239344 and 1 more].
SREBF1 has its expression controlled by AKT1; ANGPTL4 [PMID 28842503]; ATG5 [PMID 25943029]; ATG7 [PMID 30208301]; BECN1 [PMID 25943029]; CEBPA [PMID 30776459]; CGA [PMID 29366778]; EPAS1 [PMID 24503013]; ESR1 [PMID 32739470]; ESR2 [PMID 19059307]; FGF7; HIF1A [PMID 24503013, 29476730, 34648812]; HNRNPA1 [PMID 23106379]; INS [PMID 19724016, 24648896, 25932594, 26200599, 27003841, 30721698 and 2 more]; MET; MIR192 [PMID 28483554]; MIR26A1 [PMID 30402207]; NAT10 [PMID 35877022]; NFE2L2; NOG [PMID 27188386]; NR1H3 [PMID 7759101, 8402897, 9062340, 9630215, 11090130, 11090131 and 10 more]; NR1H4 [PMID 27939985]; NR1I3 [PMID 21768169]; NR3C1 [PMID 30776459]; RELA [PMID 37769864].
SREBF1 has its expression controlled by SESN2 [PMID 23651738]; TF [PMID 33476690]; TP53 [PMID 26512780].
SREBF1 has its state changed by A2M; ABCA1 [PMID 15983222, 20655299, 22022523, 27324795]; ABCG5 [PMID 15696852, 27324795]; ABCG8 [PMID 15696852, 27324795]; AGER [PMID 20372816, 27324795]; AHR [PMID 22234961, 27324795]; APOA1 [PMID 15983222, 19797938, 23041272, 25204422, 27324795]; BRAF [PMID 29950559]; CAV3 [PMID 19221014, 27324795]; CETP [PMID 27324795]; CGA; CXCL8 [PMID 25435355, 28238931]; CYP1A1 [PMID 22234961, 27324795]; CYP27A1 [PMID 8078928, 12531903, 27324795]; CYP7A1 [PMID 27324795, 30709899]; DHCR24 [PMID 11519011, 23042211, 27324795]; DHCR7 [PMID 9465114, 14404284, 15896653, 16446309, 26114596, 27324795]; ESR1 [PMID 20079722, 30140005]; FDFT1 [PMID 17483544, 27324795]; FGF19 [PMID 27324795, 30996006]; HMGCR [PMID 23063590, 27324795]; HSPA1A [PMID 25435355, 31730894]; IGF1 [PMID 18755261, 30140005]; IL1B [PMID 20621171, 30140005]; IL6 [PMID 20621171, 30140005].
SREBF1 has its state changed by INS; IRS1 [PMID 10591678, 27324795]; LDLR [PMID 12477733, 16477808, 27324795]; MBTPS2 [PMID 8156598, 8674110, 9659902, 10805775]; MIR125A [PMID 27324795, 33952798]; MSR1 [PMID 20372816, 27324795]; MVK [PMID 12477733, 24073415, 27324795]; NR1H3 [PMID 20079722, 30140005]; NR1H4 [PMID 20079722, 27324795, 30140005, 30996006]; NR1I2 [PMID 20079722, 30140005]; NR1I3 [PMID 20079722, 30140005]; PLD2 [PMID 16118212, 27324795]; PON1 [PMID 12615663, 16229851, 16331452, 27324795]; PPARG [PMID 12044893, 16946405, 20079722, 20372816, 27324795, 30140005]; SRC [PMID 27324795, 30996006]; SREBF2 [PMID 16946405, 27324795, 28057006, 33677747]; TNF [PMID 20621171, 30140005]; TP53 [PMID 26512780]; UBE2I [PMID 27324795, 33677747]; VDR [PMID 20079722, 25498546, 27324795, 30140005].
SREBF1 is affected by (+)-isolariciresinol [PMID 35755389]; (+)-pinoresinol [PMID 31610126]; (-)-demecolcine [PMID 23649840]; (-)-epigallocatechin 3-gallate [PMID 20816778]; 1,10-phenanthroline [PMID 21355074]; 1,3-dichloropropan-2-ol [PMID 24333398, 29305303, 30092300]; 17beta-estradiol [PMID 21768169, 26164745, 31614463, 31730885, 32145629]; 17beta-hydroxy-5alpha-androstan-3-one [PMID 16541421]; 2,2',4,4'-Tetrabromodiphenyl ether [PMID 19095052]; 2,3,7,8-tetrachlorodibenzodioxine [PMID 18295293, 20005886, 20106945, 21215274, 21724226, 21851831 and 4 more]; 2-naphthylamine [PMID 18247414]; 22-Hydroxycholesterol [PMID 27622732]; 25-hydroxycholesterol [PMID 27324795]; 3,3',5-triiodo-L-thyronine [PMID 33476690]; 3-isobutyl-1-methyl-7H-xanthine [PMID 26200599, 27003841, 30721698, 33476690, 33836827]; 4,4'-sulfonyldiphenol [PMID 27003841, 30145421, 36737804]; 4-phenylbutyric acid [PMID 36670177]; 5-aza-2'-deoxycytidine [PMID 17064661]; 5-fluorouracil [PMID 34151400]; 8'-apo-beta,psi-caroten-8'-al [PMID 17034753]; 8-Br-cAMP [PMID 22079614]; 9-cis-retinoic acid [PMID 11287605, 27622732]; AZD4547 [PMID 26853465]; Arsenic Trioxide [PMID 20339114, 20458559, 27622732, 30237538]; Cacalol [PMID 20665104].
SREBF1 is affected by Citalopram [PMID 16324787]; Citalopram analog [PMID 16324787]; Copper [PMID 20971185, 24690739]; DDE [PMID 26200599, 27203212, 38092172]; Diallyl sulfide [PMID 22138249]; Eicosapentaenoic Acid [PMID 15949695]; GW 3965 [PMID 16107141, 23651738, 27598782, 28315714, 29702089, 32123961]; GW 4064 [PMID 16269825, 30611723]; GW 6471 [PMID 33508418]; GW 7647 [PMID 30611723]; Ganoderic acid A [PMID 29852127]; Glucose [PMID 10913129, 15066988, 19724016, 23090186, 23319015, 23647015 and 1 more]; Gold [PMID 28433809, 36057382]; L-BMAA [PMID 29098664]; L-ascorbic acid [PMID 25932594]; L-serine [PMID 29098664]; LY294002 [PMID 16162944, 30205135]; Morroniside [PMID 37769864]; N-Nitrosopyrrolidine [PMID 32234424]; N-[2-(4-bromocinnamylamino)ethyl]isoquinoline-5-sulfonamide [PMID 26125464]; N-methylnicotinate [PMID 30208301]; N-nitrosodiethylamine [PMID 21527772]; Nicotine [PMID 18247414]; O-methyleugenol [PMID 32234424]; Resveratrol [PMID 22153697, 22659145, 23209300, 23651738, 25866375, 25943029 and 1 more].
SREBF1 is affected by Rosiglitazone [PMID 16806087, 18534569, 19201733, 23322813, 25932594, 29910772 and 1 more]; Rosmarinic Acid [PMID 33476690]; S-allylcysteine [PMID 23465592]; Tris(2-ethylhexyl) phosphate [PMID 30966736]; U0126 [PMID 26125464, 33393692]; Vincristine [PMID 23649840]; Vitamin D metabolite [PMID 33836827]; acadesine [PMID 33508418]; acetaldehyde [PMID 12036955, 12612910]; acetylleucyl-leucyl-norleucinal [PMID 31225620]; acrolein [PMID 32699268, 32845096]; aflatoxin B1 [PMID 20106945, 21641981, 27153756]; all-trans-retinoic acid [PMID 16505366, 33167477]; alliin [PMID 29305303]; allopurinol [PMID 23647015]; alpha-pinene [PMID 32699268]; amentoflavone [PMID 34599948]; amiodarone [PMID 32651653, 34259586]; amitriptyline [PMID 16324787]; anthra[1,9-cd]pyrazol-6(2H)-one [PMID 16162944]; aristolochic acid A [PMID 33212167]; artenimol [PMID 27939985]; atazanavir sulfate [PMID 33819548]; azaspiracid [PMID 28939011]; benzene [PMID 19162166].
SREBF1 is affected by benzo[a]pyrene [PMID 18247414, 20106945, 21871943, 22316170, 25435355, 26238291 and 3 more]; berberine [PMID 26478571]; beta-carotene [PMID 17034753]; beta-hexachlorocyclohexane [PMID 27203212]; betulin [PMID 27447558, 29950559]; bexarotene [PMID 23292798, 25932594, 32123961]; bis(2-ethylhexyl) phthalate [PMID 27996362, 30597186, 37536456]; bisphenol A [PMID 20019905, 21932408, 25047013, 25111128, 25112833, 25181051 and 31 more]; brexpiprazole [PMID 37347510]; butyric acid [PMID 29751049]; cadmium atom [PMID 36602393]; caffeic acid [PMID 28576465]; caffeine [PMID 35688186]; capivasertib [PMID 26853465]; capsaicin [PMID 36044967]; caryophyllene [PMID 27234712]; chenodeoxycholic acid [PMID 16269825, 33819548]; cholesterol [PMID 27324795]; cisplatin [PMID 27392435]; clavulanic acid [PMID 34767876]; clofibrate [PMID 16081524, 27089845]; clomipramine [PMID 16324787]; clozapine [PMID 17052361, 19682446, 20564506]; cobalt dichloride [PMID 19320972, 19376846, 22917661]; colforsin daropate hydrochloride [PMID 37536456].
SREBF1 is affected by cordycepin [PMID 35732609]; cortisol [PMID 30776459, 33476690]; cyclosporin A [PMID 20106945, 25562108, 27089845, 32253466, 33819548]; cyhalothrin [PMID 36529352]; dabrafenib [PMID 29950559]; deoxycholic acid [PMID 33819548]; deoxypodophyllotoxin [PMID 30148990]; depsipeptide [PMID 17064661]; desferrioxamine B [PMID 34648812]; dexamethasone [PMID 25047013, 25932594, 26200599, 27003841, 30721698, 33476690 and 1 more]; dibutyl phthalate [PMID 33508418, 38092172]; dioxygen [PMID 24503013, 34648812]; disulfiram [PMID 24690739]; docosahexaenoic acid [PMID 15949695]; dorsomorphin [PMID 23319015, 23465592, 27188386, 29702089, 30148990, 37142143]; doxorubicin [PMID 29803840, 32289291]; efavirenz [PMID 21619898]; entinostat [PMID 26272509, 27188386]; ethanol [PMID 12036955, 18620774, 18755807, 19167417, 19371623, 22138249 and 21 more]; ethyl methanesulfonate [PMID 23649840]; exendin-4 [PMID 30253173]; ezetimibe [PMID 16177187]; fatty acid [PMID 24648896, 32739470]; fenofibrate [PMID 24735863]; formaldehyde [PMID 23649840].
SREBF1 is affected by gefitinib [PMID 27447558]; genistein [PMID 29702089]; ginsenoside Re [PMID 21971952]; glycerol 2-phosphate [PMID 25932594]; glycochenodeoxycholic acid [PMID 33819548]; glycocholic acid [PMID 33819548]; glycodeoxycholic acid [PMID 33819548]; hexadecanoic acid [PMID 25943029, 26190035, 30208301, 31421115, 32905826, 36347319 and 4 more]; hydrogen peroxide [PMID 26846883, 29317476]; imipramine [PMID 16324787]; iron dichloride [PMID 35984750]; isosilybin [PMID 36347319]; kahweol [PMID 30205135]; ketotifen [PMID 27089845]; lead diacetate [PMID 34842334]; lipid [PMID 30140005]; lipopolysaccharide [PMID 29751049, 33677747]; loliolide [PMID 31610126, 33567534]; lovastatin [PMID 32739440]; metformin [PMID 28576465, 36529352, 36764371]; methyl methanesulfonate [PMID 23649840]; methylarsonous acid [PMID 23487506]; mirtazapine [PMID 16324787]; mono(2-ethylhexyl) phthalate [PMID 23118965]; nefazodone [PMID 33819548].
SREBF1 is affected by nelfinavir [PMID 16940799, 21355074]; nevirapine [PMID 21619898]; nicotinamide [PMID 23319015]; obeticholic acid [PMID 27939613, 27939985]; oleanolic acid [PMID 28796629]; oleic acid [PMID 15949695, 23395669, 23603006, 26190035, 27996362, 30611723 and 5 more]; orlistat [PMID 32045588]; ozone [PMID 32699268, 32845096, 35430440]; paclitaxel [PMID 34648812]; paracetamol [PMID 17202758, 17202762, 17522070, 29067470, 32479839, 33387578 and 1 more]; paxilline [PMID 32123961]; perfluorobutanesulfonic acid [PMID 35337807]; perfluorobutyric acid [PMID 35337807, 36251517, 37806615]; perfluorododecanoic acid [PMID 23353032, 35337807]; perfluoroheptanoic acid [PMID 35337807]; perfluorohexanoic acid [PMID 35337807]; perfluorooctane-1-sulfonic acid [PMID 19162173, 32253466]; perfluorooctanesulfonamide [PMID 35337807]; perfluorooctanoic acid [PMID 21723365, 25092180, 30657992, 32253466, 36251517, 37806615]; perfluoropentanoic acid [PMID 35337807]; perfluoroundecanoic acid [PMID 35337807]; pesticide [PMID 27203212]; phenobarbital [PMID 19162173, 19482888, 21768169, 28520973]; platycodin D [PMID 23319015]; poly(ethylene imine) [PMID 28433809].
SREBF1 is affected by progesterone [PMID 21768169]; propiconazole [PMID 21278054, 30989312, 33575850]; quercetin [PMID 21632981, 23647015, 24648896]; raffinose [PMID 29458019]; raloxifene hydrochloride [PMID 19059307]; reactive oxygen species [PMID 25800948]; rotenone [PMID 17651460]; silibinin [PMID 25294820]; simvastatin [PMID 17655842]; sirtinol [PMID 23465592]; sodium arsenite [PMID 23221991, 25155036, 27932253, 31532247, 32593899, 37668303 and 1 more]; sulfluramid [PMID 35337807]; sulforaphane [PMID 28796629, 31838189, 34767876, 36670177]; sunitinib [PMID 31533062]; tamoxifen [PMID 19059307]; tartrazine [PMID 33819548]; tebuconazole [PMID 30989312]; tetracycline [PMID 16917069, 27089845]; thapsigargin [PMID 23106379]; tianeptine [PMID 27089845]; trametinib [PMID 29950559]; tributyl phosphate [PMID 30966736]; tributylstannane [PMID 23322813, 25932594, 28011154, 31006824]; triclosan [PMID 31714634, 32143076, 34681664]; triphenyl phosphate [PMID 28934090, 30966736, 36563926].
SREBF1 is affected by triphenyltin analog [PMID 35998708]; tris(2-butoxyethyl) phosphate [PMID 30966736]; troglitazone [PMID 10900012, 19140230, 27003841]; tunicamycin [PMID 23106379]; valproic acid [PMID 17292431, 17963808, 25716160, 25979313, 27089845, 29154799 and 1 more]; vanillic acid [PMID 36764371]; vemurafenib [PMID 29950559]; volatile organic compound [PMID 32699268].
SREBF1 is in a complex with FAS; HNRNPA1; NR1H2; NR1H3.